Pathway figure: Schematic illustrations of AMC regulating the production of H2O2
Paper: Differentiating interfacial water structures via alkali metal cation promotor for H2O2 electrosynthesis in acid. Yifei Wang, et al. Nat Commun. 2026;17(NA). PMC13237355, F1

Caption: The ORR pathways for H2O2 production in a conventional acidic electrolyte, b typical AMC-modified acidic electrolyte, and c our present AMC-dosed acidic electrolyte. d Cation-dependent promotion mechanisms of the 2e− ORR in AMC-dosed acidic electrolyte presented in this work
